enpp2 (ZFIN:ZDB-GENE-040426-1156)
Organism: Danio rerio
Type: Gene Ontology causal activity model

Annotated activities:
- enpp2 acts causally upstream of or within determination of heart left/right asymmetry [mutant phenotype: PMID 23095890]
- enpp2 acts causally upstream of or within hemangioblast cell differentiation [mutant phenotype: PMID 24829209]
- enpp2 acts causally upstream of or within regulation of angiogenesis [mutant phenotype: PMID 21971049]
- enpp2 acts causally upstream of or within oligodendrocyte differentiation [mutant phenotype: PMID 22821873]
- enpp2 acts causally upstream of or within primitive hemopoiesis [mutant phenotype: PMID 24829209]
- enpp2 acts causally upstream of or within Kupffer's vesicle development [mutant phenotype: PMID 23095890]
- enpp2 acts causally upstream of or within determination of left/right symmetry [mutant phenotype: PMID 23095890]
- enpp2 acts causally upstream of or within cilium assembly [mutant phenotype: PMID 23095890]
- enpp2 acts causally upstream of or within cartilage development [mutant phenotype: PMID 27005960]
- enpp2 acts causally upstream of or within regulation of calcium-mediated signaling [mutant phenotype: PMID 23095890]
- enpp2 acts causally upstream of or within vasculature development [mutant phenotype: PMID 24829209]
- enpp2 has phosphatidylcholine lysophospholipase A1 activity [direct assay: PMID 21971049]
- enpp2 has phosphoric diester hydrolase activity [direct assay: PMID 21971049]